Alitretinoin
organism not stated, Comparative Toxicogenomics Database, MeSH D000077556

Alitretinoin binds to protein:
- RARG, RXRG (PMID 9144408)
- RXRA (PMID 17387344)
- RXRB (PMID 16258897)

Alitretinoin results in increased activity of protein:
- RXRB (PMID 22227104)

Interactions in context:
- CYP26C1 protein results in increased metabolism of Alitretinoin (PMID 21428449)
- 1,4-bis(2-(3,5-dichloropyridyloxy))benzene promotes the reaction [[Alitretinoin co-treated with RXRA protein co-treated with NR1I3 protein] results in increased expression of CYP3A4 mRNA] (PMID 19686701)
- [Alitretinoin co-treated with RXRA protein co-treated with NR1I3 protein] results in increased expression of CYP3A4 mRNA (PMID 19686701)
- Alitretinoin promotes the reaction [[1,4-bis(2-(3,5-dichloropyridyloxy))benzene co-treated with RXRA protein co-treated with NR1I3 protein] results in increased expression of CYP3A4 mRNA] (PMID 19686701)
- Alitretinoin promotes the reaction [[RXRA protein binds to NR1I3 protein] which results in increased expression of CYP3A4 mRNA] (PMID 19686701)
- Alitretinoin promotes the reaction [[RXRA protein binds to RXRA protein] which results in increased expression of CYP3A4 mRNA] (PMID 19686701)
- Alitretinoin promotes the reaction [[RXRA protein co-treated with NR1I3 protein] results in increased expression of CYP3A4 mRNA] (PMID 19686701)
- Alitretinoin promotes the reaction [[RXRB protein co-treated with NR1I3 protein] results in increased expression of CYP3A4 mRNA] (PMID 19686701)
- Alitretinoin promotes the reaction [[RXRG protein co-treated with NR1I3 protein] results in increased expression of CYP3A4 mRNA] (PMID 19686701)
- Alitretinoin inhibits the reaction [Glucose results in increased secretion of INS1 protein] (PMID 21670153)
- Alitretinoin binds to [PPARG protein binds to RXRA protein] (PMID 10882139)
- Alitretinoin binds to and results in increased activity of RXRA protein (PMID 16037943)
- Lithocholic Acid inhibits the reaction [Alitretinoin binds to RXRB protein] (PMID 16258897)
